Gluconeogenesis in Azotobacter vinelandii (strain DJ / ATCC BAA-1303)

Class: Carbohydrate biosynthesis

Member: Fructose-1,6-bisphosphatase class 1, gene fbp (Avin_45640), UniProt C1DHU3, EC 3.1.3.11
  beta-D-fructose 1,6-bisphosphate + H2O = beta-D-fructose 6-phosphate + phosphate [RHEA:11064]
  Cofactors: Mg(2+)
  Location: Cytoplasm
  Evidence for the pathway: by sequence model
